TLR Mediated Immune Responses in the Urinary Tract
TLR Mediated Immune Responses in the Urinary Tract. Jeongmin Song, et al. Curr Opin Microbiol. ;11(1):66-73. PMC2775047, F3

Lipid raft mediated bacterial uptake is initiated when FimH on UPEC ligates uroplakin 1a molecules found within lipid raft domains of the BEC plasma membranes. Once UPEC are internalized, they are encased in nondegradative compartments exhibiting properties of fusiform vesicles. The cAMP signaling pathway activated when TLR4 senses LPS abrogates this activity by acting on Rac-1, which is essential for actin remodeling.

Possible Homo sapiens genes, matched automatically to the figure's text: TLR4, UPK1A, ADCY3, RAC1, RNASE1, PRKAR1A, PRKAR1B, PRKAR2A, PRKAR2B, PRKACA, PRKACB, PRKACG, ACTA1, ACTA2, ACTB, ACTC1, ACTG1, ACTG2, NFKB1, CREB1, CREB3, CREB5, CREB3L1, CREB3L2, CREB3L3, CREB3L4, CREM, ATF1, ATF2, CXCL8, IL6
